3PG-factor 420 biosynthesis

Organisms with evidence: Methanocaldococcus jannaschii, Mycobacterium tuberculosis variant bovis, Mycetohabitans rhizoxinica, Methanothermobacter thermautotrophicus
Source: MetaCyc
The source copy stores no step order; order and directions below are inferred from shared metabolites.

Reactions in order:
1. S-adenosyl-L-methionine + 5-amino-6-(D-ribitylamino)uracil + L-tyrosine => 5-amino-5-(4-hydroxybenzyl)-6-(D-ribitylimino)-5,6-dihydrouracil + 2-iminoacetate + 5'-deoxyadenosine + L-methionine + 2 H+ (EC 2.5.1.147; RXN-19229)
   enzyme: 5-amino-6-(D-ribitylamino)uracil--L-tyrosine 4-methylphenol transferase [Methanocaldococcus jannaschii], encoded by cofH (MJ1431)
   enzyme: 5-amino-6-(D-ribitylamino)uracil--L-tyrosine 4-methylphenol transferase [Mycobacterium bovis], encoded by fbiC (BQ2027_MB1206)
   enzyme: 5-amino-6-(D-ribitylamino)uracil--L-tyrosine 4-methylphenol transferase [Mycetohabitans rhizoxinica], encoded by fbiC (E5ASS1)
2. S-adenosyl-L-methionine + 5-amino-5-(4-hydroxybenzyl)-6-(D-ribitylimino)-5,6-dihydrouracil => 7,8-didemethyl-8-hydroxy-5-deazariboflavin + 5'-deoxyadenosine + L-methionine + ammonium + H+ (EC 4.3.1.32; RXN-19230)
   enzyme: 7,8-didemethyl-8-hydroxy-5-deazariboflavin synthase [Methanocaldococcus jannaschii], encoded by cofG (MJ0446)
   enzyme: 7,8-didemethyl-8-hydroxy-5-deazariboflavin synthase [Mycobacterium bovis], encoded by fbiC (BQ2027_MB1206)
   enzyme: 7,8-didemethyl-8-hydroxy-5-deazariboflavin synthase [Mycetohabitans rhizoxinica], encoded by fbiC (E5ASS1)
3. 3-phospho-D-glycerate + GTP + H+ => 3-(D-glyceryl)-diphospho-5'-guanosine + diphosphate (EC 2.7.7.106; RXN-21091)
   enzyme: 3-phospho-D-glycerate guanylyltransferase [Mycetohabitans rhizoxinica], encoded by cofC (RBRH_02550)
4. 3-(D-glyceryl)-diphospho-5'-guanosine + 7,8-didemethyl-8-hydroxy-5-deazariboflavin => oxidized 3PG-factor 420-0 + GMP + H+ (EC 2.7.8.28; RXN-21090)
   enzyme: 3-phospho-(R)-glycerate transferase [Mycetohabitans rhizoxinica], encoded by cofD (E5ASS0)
   follows step 2
5. 5,10-methylene-tetrahydromethanopterin + an oxidized factor 420 + H+ <=> 5,10-methenyltetrahydromethanopterin + a reduced factor 420 (EC 1.5.98.1; 1.5.99.9-RXN)
   enzyme: F420-dependent methylene-H4MPT dehydrogenase, gene not recorded (protein Mtd)
   enzyme: F420-dependent methylene-H4SPT dehydrogenase, gene not recorded (protein Mtd); cofactors: oxidized factor 420-2; inhibited by cibacron blue 3GA (competitive)
   enzyme: F420-dependent methylene-H4MPT dehydrogenase [Methanothermobacter thermautotrophicus], encoded by mtd

Genes (6): cofH, fbiC, cofG, cofC, cofD, mtd

Identifier: PWY-8113
Synonyms: F420 biosynthesis III; coenzyme F420 biosynthesis III
Pathway class: Factor 420 Biosynthesis
Expected taxonomic range: Pseudomonadota
Key reactions: 3-phospho-D-glycerate guanylyltransferase
